Causal activity model. Organism: Danio rerio.

1. activity of stc1l [mutant phenotype: PMID 34666023]
   is causally upstream of or within endocrine system development [mutant phenotype: PMID 34666023]

Gene products: stc1l

Model: Corpuscle of Stannius development enabled by stc1l Drer